S-(1,2-dichlorovinyl)cysteine (part 20 of 20)
Homo sapiens, Comparative Toxicogenomics Database, MeSH C039961

- [S-(1,2-dichlorovinyl)cysteine affects the susceptibility to Lipopolysaccharides] which results in increased expression of VCAN mRNA (PMID 35811015)
- [S-(1,2-dichlorovinyl)cysteine co-treated with Lipopolysaccharides] results in decreased expression of VCAN mRNA (PMID 35811015)
- [S-(1,2-dichlorovinyl)cysteine co-treated with Lipopolysaccharides] results in decreased expression of VCL mRNA (PMID 35811015)
- [S-(1,2-dichlorovinyl)cysteine affects the susceptibility to Lipopolysaccharides] which results in increased expression of VCX mRNA (PMID 35811015)
- [S-(1,2-dichlorovinyl)cysteine co-treated with Lipopolysaccharides] results in increased expression of VCX mRNA (PMID 35811015)
- S-(1,2-dichlorovinyl)cysteine inhibits the reaction [Lipopolysaccharides results in increased expression of VEGFC mRNA] (PMID 35811015)
- [S-(1,2-dichlorovinyl)cysteine affects the susceptibility to Lipopolysaccharides] which results in increased expression of VEGFD mRNA (PMID 35811015)
- [S-(1,2-dichlorovinyl)cysteine co-treated with Lipopolysaccharides] results in increased expression of VEGFD mRNA (PMID 35811015)
- [S-(1,2-dichlorovinyl)cysteine affects the susceptibility to Lipopolysaccharides] which results in increased expression of VGLL2 mRNA (PMID 35811015)
- [S-(1,2-dichlorovinyl)cysteine co-treated with Lipopolysaccharides] results in increased expression of VGLL2 mRNA (PMID 35811015)
- [S-(1,2-dichlorovinyl)cysteine co-treated with Lipopolysaccharides] results in increased expression of VGLL3 mRNA (PMID 35811015)
- [S-(1,2-dichlorovinyl)cysteine affects the susceptibility to Lipopolysaccharides] which results in increased expression of VIM mRNA (PMID 35811015)
- [S-(1,2-dichlorovinyl)cysteine affects the susceptibility to Lipopolysaccharides] which results in increased expression of VIPR1 mRNA (PMID 35811015)
- [S-(1,2-dichlorovinyl)cysteine affects the susceptibility to Lipopolysaccharides] which results in increased expression of VN1R96P mRNA (PMID 35811015)
- [S-(1,2-dichlorovinyl)cysteine co-treated with Lipopolysaccharides] results in decreased expression of VN1R96P mRNA (PMID 35811015)
- [S-(1,2-dichlorovinyl)cysteine affects the susceptibility to Lipopolysaccharides] which results in increased expression of VPS37D mRNA (PMID 35811015)
- [S-(1,2-dichlorovinyl)cysteine co-treated with Lipopolysaccharides] results in decreased expression of VPS37D mRNA (PMID 35811015)
- [S-(1,2-dichlorovinyl)cysteine affects the susceptibility to Lipopolysaccharides] which results in increased expression of VSIG4 mRNA (PMID 35811015)
- [S-(1,2-dichlorovinyl)cysteine co-treated with Lipopolysaccharides] results in decreased expression of VSIG4 mRNA (PMID 35811015)
- [S-(1,2-dichlorovinyl)cysteine affects the susceptibility to Lipopolysaccharides] which results in increased expression of VSIR mRNA (PMID 35811015)
- [S-(1,2-dichlorovinyl)cysteine co-treated with Lipopolysaccharides] results in decreased expression of VSIR mRNA (PMID 35811015)
- [S-(1,2-dichlorovinyl)cysteine affects the susceptibility to Lipopolysaccharides] which results in increased expression of VSNL1 mRNA (PMID 35811015)
- [S-(1,2-dichlorovinyl)cysteine co-treated with Lipopolysaccharides] results in increased expression of VSNL1 mRNA (PMID 35811015)
- [S-(1,2-dichlorovinyl)cysteine co-treated with Lipopolysaccharides] results in decreased expression of VSTM2L mRNA (PMID 35811015)
- [S-(1,2-dichlorovinyl)cysteine affects the susceptibility to Lipopolysaccharides] which results in increased expression of VSTM4 mRNA (PMID 35811015)
- [S-(1,2-dichlorovinyl)cysteine affects the susceptibility to Lipopolysaccharides] which results in increased expression of VTA1P1 mRNA (PMID 35811015)
- [S-(1,2-dichlorovinyl)cysteine co-treated with Lipopolysaccharides] results in increased expression of VTA1P1 mRNA (PMID 35811015)
- [S-(1,2-dichlorovinyl)cysteine co-treated with Lipopolysaccharides] results in increased expression of VTI1BP2 mRNA (PMID 35811015)
- [S-(1,2-dichlorovinyl)cysteine affects the susceptibility to Lipopolysaccharides] which results in increased expression of VTRNA1-1 mRNA (PMID 35811015)
- [S-(1,2-dichlorovinyl)cysteine co-treated with Lipopolysaccharides] results in decreased expression of VWA1 mRNA (PMID 35811015)
- [S-(1,2-dichlorovinyl)cysteine affects the susceptibility to Lipopolysaccharides] which results in increased expression of VWA5A mRNA (PMID 35811015)
- [S-(1,2-dichlorovinyl)cysteine co-treated with Lipopolysaccharides] results in increased expression of VWA7 mRNA (PMID 35811015)
- [S-(1,2-dichlorovinyl)cysteine affects the susceptibility to Lipopolysaccharides] which results in increased expression of VWA8-AS1 mRNA (PMID 35811015)
- [S-(1,2-dichlorovinyl)cysteine affects the susceptibility to Lipopolysaccharides] which results in increased expression of VWC2 mRNA (PMID 35811015)
- [S-(1,2-dichlorovinyl)cysteine affects the susceptibility to Lipopolysaccharides] which results in increased expression of WARS1 mRNA (PMID 35811015)
- [S-(1,2-dichlorovinyl)cysteine co-treated with Lipopolysaccharides] results in decreased expression of WASIR2 mRNA (PMID 35811015)
- [S-(1,2-dichlorovinyl)cysteine affects the susceptibility to Lipopolysaccharides] which results in increased expression of WDR93 mRNA (PMID 35811015)
- S-(1,2-dichlorovinyl)cysteine inhibits the reaction [Lipopolysaccharides results in decreased expression of WEE2-AS1 mRNA] (PMID 35811015)
- [S-(1,2-dichlorovinyl)cysteine co-treated with Lipopolysaccharides] results in increased expression of WFDC21P mRNA (PMID 35811015)
- S-(1,2-dichlorovinyl)cysteine inhibits the reaction [Lipopolysaccharides results in decreased expression of WHAMMP2 mRNA] (PMID 35811015)
- [S-(1,2-dichlorovinyl)cysteine affects the susceptibility to Lipopolysaccharides] which results in increased expression of WHSC1L2P mRNA (PMID 35811015)
- [S-(1,2-dichlorovinyl)cysteine co-treated with Lipopolysaccharides] results in increased expression of WHSC1L2P mRNA (PMID 35811015)
- [S-(1,2-dichlorovinyl)cysteine affects the susceptibility to Lipopolysaccharides] which results in increased expression of WIPF3 mRNA (PMID 35811015)
- [S-(1,2-dichlorovinyl)cysteine co-treated with Lipopolysaccharides] results in decreased expression of WIPF3 mRNA (PMID 35811015)
- S-(1,2-dichlorovinyl)cysteine inhibits the reaction [Lipopolysaccharides results in increased expression of WNT1 mRNA] (PMID 35811015)
- [S-(1,2-dichlorovinyl)cysteine affects the susceptibility to Lipopolysaccharides] which results in increased expression of WNT11 mRNA (PMID 35811015)
- [S-(1,2-dichlorovinyl)cysteine co-treated with Lipopolysaccharides] results in increased expression of WNT11 mRNA (PMID 35811015)
- [S-(1,2-dichlorovinyl)cysteine affects the susceptibility to Lipopolysaccharides] which results in increased expression of WNT2 mRNA (PMID 35811015)
- [S-(1,2-dichlorovinyl)cysteine co-treated with Lipopolysaccharides] results in increased expression of WNT2 mRNA (PMID 35811015)
- S-(1,2-dichlorovinyl)cysteine inhibits the reaction [Lipopolysaccharides results in increased expression of WNT4 mRNA] (PMID 35811015)
- [S-(1,2-dichlorovinyl)cysteine affects the susceptibility to Lipopolysaccharides] which results in increased expression of WNT5A mRNA (PMID 35811015)
- [S-(1,2-dichlorovinyl)cysteine co-treated with Lipopolysaccharides] results in increased expression of WNT5A mRNA (PMID 35811015)
- [S-(1,2-dichlorovinyl)cysteine affects the susceptibility to Lipopolysaccharides] which results in increased expression of WNT5A-AS1 mRNA (PMID 35811015)
- [S-(1,2-dichlorovinyl)cysteine affects the susceptibility to Lipopolysaccharides] which results in increased expression of WNT5B mRNA (PMID 35811015)
- [S-(1,2-dichlorovinyl)cysteine co-treated with Lipopolysaccharides] results in decreased expression of WNT5B mRNA (PMID 35811015)
- S-(1,2-dichlorovinyl)cysteine inhibits the reaction [Lipopolysaccharides results in decreased expression of WNT6 mRNA] (PMID 35811015)
- [S-(1,2-dichlorovinyl)cysteine affects the susceptibility to Lipopolysaccharides] which results in increased expression of WSCD2 mRNA (PMID 35811015)
- [S-(1,2-dichlorovinyl)cysteine co-treated with Lipopolysaccharides] results in decreased expression of WSCD2 mRNA (PMID 35811015)
- [S-(1,2-dichlorovinyl)cysteine affects the susceptibility to Lipopolysaccharides] which results in increased expression of WT1 mRNA (PMID 35811015)
- [S-(1,2-dichlorovinyl)cysteine affects the susceptibility to Lipopolysaccharides] which results in increased expression of WT1-AS mRNA (PMID 35811015)
- [S-(1,2-dichlorovinyl)cysteine affects the susceptibility to Lipopolysaccharides] which results in increased expression of WTAP mRNA (PMID 35811015)
- [S-(1,2-dichlorovinyl)cysteine co-treated with Lipopolysaccharides] results in increased expression of WTAP mRNA (PMID 35811015)
- [S-(1,2-dichlorovinyl)cysteine affects the susceptibility to Lipopolysaccharides] which results in increased expression of WWC1 mRNA (PMID 35811015)
- [S-(1,2-dichlorovinyl)cysteine co-treated with Lipopolysaccharides] results in decreased expression of WWTR1 mRNA (PMID 35811015)
- S-(1,2-dichlorovinyl)cysteine inhibits the reaction [Lipopolysaccharides results in increased expression of XAF1 mRNA] (PMID 35811015)
- [S-(1,2-dichlorovinyl)cysteine co-treated with Lipopolysaccharides] results in increased expression of XBP1P1 mRNA (PMID 35811015)
- [S-(1,2-dichlorovinyl)cysteine affects the susceptibility to Lipopolysaccharides] which results in increased expression of XCR1 mRNA (PMID 35811015)
- [S-(1,2-dichlorovinyl)cysteine co-treated with Lipopolysaccharides] results in increased expression of XCR1 mRNA (PMID 35811015)
- [S-(1,2-dichlorovinyl)cysteine affects the susceptibility to Lipopolysaccharides] which results in increased expression of XIRP1 mRNA (PMID 35811015)
- [S-(1,2-dichlorovinyl)cysteine co-treated with Lipopolysaccharides] results in increased expression of XIRP1 mRNA (PMID 35811015)
- [S-(1,2-dichlorovinyl)cysteine co-treated with Lipopolysaccharides] results in increased expression of XKR3 mRNA (PMID 35811015)
- [S-(1,2-dichlorovinyl)cysteine affects the susceptibility to Lipopolysaccharides] which results in increased expression of XKR9 mRNA (PMID 35811015)
- [S-(1,2-dichlorovinyl)cysteine affects the susceptibility to Lipopolysaccharides] which results in increased expression of XKRX mRNA (PMID 35811015)
- [S-(1,2-dichlorovinyl)cysteine co-treated with Lipopolysaccharides] results in decreased expression of XKRX mRNA (PMID 35811015)
- [S-(1,2-dichlorovinyl)cysteine co-treated with Lipopolysaccharides] results in decreased expression of XYLT2 mRNA (PMID 35811015)
- [S-(1,2-dichlorovinyl)cysteine affects the susceptibility to Lipopolysaccharides] which results in increased expression of YAP1P1 mRNA (PMID 35811015)
- [S-(1,2-dichlorovinyl)cysteine co-treated with Lipopolysaccharides] results in increased expression of YAP1P1 mRNA (PMID 35811015)
- [S-(1,2-dichlorovinyl)cysteine co-treated with Lipopolysaccharides] results in increased expression of YIPF7 mRNA (PMID 35811015)
- [S-(1,2-dichlorovinyl)cysteine affects the susceptibility to Lipopolysaccharides] which results in increased expression of YPEL3 mRNA (PMID 35811015)
- [S-(1,2-dichlorovinyl)cysteine co-treated with Lipopolysaccharides] results in decreased expression of YPEL4 mRNA (PMID 35811015)
- [S-(1,2-dichlorovinyl)cysteine affects the susceptibility to Lipopolysaccharides] which results in increased expression of ZBTB10 mRNA (PMID 35811015)
- [S-(1,2-dichlorovinyl)cysteine affects the susceptibility to Lipopolysaccharides] which results in increased expression of ZBTB16 mRNA (PMID 35811015)
- S-(1,2-dichlorovinyl)cysteine inhibits the reaction [Lipopolysaccharides results in increased expression of ZBTB32 mRNA] (PMID 35811015)
- [S-(1,2-dichlorovinyl)cysteine affects the susceptibility to Lipopolysaccharides] which results in increased expression of ZBTB42 mRNA (PMID 35811015)
- [S-(1,2-dichlorovinyl)cysteine affects the susceptibility to Lipopolysaccharides] which results in increased expression of ZC2HC1C mRNA (PMID 35811015)
- [S-(1,2-dichlorovinyl)cysteine affects the susceptibility to Lipopolysaccharides] which results in increased expression of ZC3H12A mRNA (PMID 35811015)
- [S-(1,2-dichlorovinyl)cysteine co-treated with Lipopolysaccharides] results in increased expression of ZC3H12A mRNA (PMID 35811015)
- [S-(1,2-dichlorovinyl)cysteine affects the susceptibility to Lipopolysaccharides] which results in increased expression of ZC3H12C mRNA (PMID 35811015)
- [S-(1,2-dichlorovinyl)cysteine co-treated with Lipopolysaccharides] results in increased expression of ZC3H12C mRNA (PMID 35811015)
- [S-(1,2-dichlorovinyl)cysteine affects the susceptibility to Lipopolysaccharides] which results in increased expression of ZC3HAV1 mRNA (PMID 35811015)
- [S-(1,2-dichlorovinyl)cysteine co-treated with Lipopolysaccharides] results in increased expression of ZCCHC12 mRNA (PMID 35811015)
- [S-(1,2-dichlorovinyl)cysteine affects the susceptibility to Lipopolysaccharides] which results in increased expression of ZCCHC24 mRNA (PMID 35811015)
- [S-(1,2-dichlorovinyl)cysteine co-treated with Lipopolysaccharides] results in decreased expression of ZCCHC24 mRNA (PMID 35811015)
- [S-(1,2-dichlorovinyl)cysteine co-treated with Lipopolysaccharides] results in increased expression of ZDHHC19 mRNA (PMID 35811015)
- [S-(1,2-dichlorovinyl)cysteine co-treated with Lipopolysaccharides] results in increased expression of ZEB2-AS1 mRNA (PMID 35811015)
- [S-(1,2-dichlorovinyl)cysteine co-treated with Lipopolysaccharides] results in decreased expression of ZFHX3 mRNA (PMID 35811015)
- [S-(1,2-dichlorovinyl)cysteine affects the susceptibility to Lipopolysaccharides] which results in increased expression of ZFP36L1 mRNA (PMID 35811015)
- [S-(1,2-dichlorovinyl)cysteine affects the susceptibility to Lipopolysaccharides] which results in increased expression of ZFY-AS1 mRNA (PMID 35811015)
- S-(1,2-dichlorovinyl)cysteine inhibits the reaction [Lipopolysaccharides results in decreased expression of ZIC4 mRNA] (PMID 35811015)
- [S-(1,2-dichlorovinyl)cysteine affects the susceptibility to Lipopolysaccharides] which results in increased expression of ZKSCAN3 mRNA (PMID 35811015)
- [S-(1,2-dichlorovinyl)cysteine affects the susceptibility to Lipopolysaccharides] which results in increased expression of ZKSCAN8P1 mRNA (PMID 35811015)
- [S-(1,2-dichlorovinyl)cysteine affects the susceptibility to Lipopolysaccharides] which results in increased expression of ZMYM3 mRNA (PMID 35811015)
- [S-(1,2-dichlorovinyl)cysteine affects the susceptibility to Lipopolysaccharides] which results in increased expression of ZNF114 mRNA (PMID 35811015)
- [S-(1,2-dichlorovinyl)cysteine affects the susceptibility to Lipopolysaccharides] which results in increased expression of ZNF165 mRNA (PMID 35811015)
- [S-(1,2-dichlorovinyl)cysteine affects the susceptibility to Lipopolysaccharides] which results in increased expression of ZNF185 mRNA (PMID 35811015)
- [S-(1,2-dichlorovinyl)cysteine affects the susceptibility to Lipopolysaccharides] which results in increased expression of ZNF280A mRNA (PMID 35811015)
- [S-(1,2-dichlorovinyl)cysteine co-treated with Lipopolysaccharides] results in decreased expression of ZNF280A mRNA (PMID 35811015)
- S-(1,2-dichlorovinyl)cysteine inhibits the reaction [Lipopolysaccharides results in increased expression of ZNF295-AS1 mRNA] (PMID 35811015)
- [S-(1,2-dichlorovinyl)cysteine affects the susceptibility to Lipopolysaccharides] which results in increased expression of ZNF300P1 mRNA (PMID 35811015)
- [S-(1,2-dichlorovinyl)cysteine co-treated with Lipopolysaccharides] results in increased expression of ZNF300P1 mRNA (PMID 35811015)
- [S-(1,2-dichlorovinyl)cysteine affects the susceptibility to Lipopolysaccharides] which results in increased expression of ZNF334 mRNA (PMID 35811015)
- [S-(1,2-dichlorovinyl)cysteine affects the susceptibility to Lipopolysaccharides] which results in increased expression of ZNF362 mRNA (PMID 35811015)
- [S-(1,2-dichlorovinyl)cysteine co-treated with Lipopolysaccharides] results in decreased expression of ZNF362 mRNA (PMID 35811015)
- [S-(1,2-dichlorovinyl)cysteine affects the susceptibility to Lipopolysaccharides] which results in increased expression of ZNF365 mRNA (PMID 35811015)
- [S-(1,2-dichlorovinyl)cysteine co-treated with Lipopolysaccharides] results in increased expression of ZNF365 mRNA (PMID 35811015)
- [S-(1,2-dichlorovinyl)cysteine affects the susceptibility to Lipopolysaccharides] which results in increased expression of ZNF385B mRNA (PMID 35811015)
- [S-(1,2-dichlorovinyl)cysteine affects the susceptibility to Lipopolysaccharides] which results in increased expression of ZNF395 mRNA (PMID 35811015)
- [S-(1,2-dichlorovinyl)cysteine co-treated with Lipopolysaccharides] results in decreased expression of ZNF395 mRNA (PMID 35811015)
- [S-(1,2-dichlorovinyl)cysteine affects the susceptibility to Lipopolysaccharides] which results in increased expression of ZNF426-DT mRNA (PMID 35811015)
- [S-(1,2-dichlorovinyl)cysteine affects the susceptibility to Lipopolysaccharides] which results in increased expression of ZNF439 mRNA (PMID 35811015)
- [S-(1,2-dichlorovinyl)cysteine co-treated with Lipopolysaccharides] results in decreased expression of ZNF467 mRNA (PMID 35811015)
- S-(1,2-dichlorovinyl)cysteine inhibits the reaction [Lipopolysaccharides results in decreased expression of ZNF491 mRNA] (PMID 35811015)
- [S-(1,2-dichlorovinyl)cysteine affects the susceptibility to Lipopolysaccharides] which results in increased expression of ZNF516 mRNA (PMID 35811015)
- S-(1,2-dichlorovinyl)cysteine inhibits the reaction [Lipopolysaccharides results in decreased expression of ZNF516-DT mRNA] (PMID 35811015)
- [S-(1,2-dichlorovinyl)cysteine affects the susceptibility to Lipopolysaccharides] which results in increased expression of ZNF521 mRNA (PMID 35811015)
- [S-(1,2-dichlorovinyl)cysteine affects the susceptibility to Lipopolysaccharides] which results in increased expression of ZNF534 mRNA (PMID 35811015)
- [S-(1,2-dichlorovinyl)cysteine affects the susceptibility to Lipopolysaccharides] which results in increased expression of ZNF536 mRNA (PMID 35811015)
- [S-(1,2-dichlorovinyl)cysteine co-treated with Lipopolysaccharides] results in decreased expression of ZNF536 mRNA (PMID 35811015)
- [S-(1,2-dichlorovinyl)cysteine affects the susceptibility to Lipopolysaccharides] which results in increased expression of ZNF589 mRNA (PMID 35811015)
- [S-(1,2-dichlorovinyl)cysteine affects the susceptibility to Lipopolysaccharides] which results in increased expression of ZNF618 mRNA (PMID 35811015)
- [S-(1,2-dichlorovinyl)cysteine co-treated with Lipopolysaccharides] results in decreased expression of ZNF618 mRNA (PMID 35811015)
- [S-(1,2-dichlorovinyl)cysteine co-treated with Lipopolysaccharides] results in increased expression of ZNF687-AS1 mRNA (PMID 35811015)
- S-(1,2-dichlorovinyl)cysteine inhibits the reaction [Lipopolysaccharides results in decreased expression of ZNF815P mRNA] (PMID 35811015)
- [S-(1,2-dichlorovinyl)cysteine affects the susceptibility to Lipopolysaccharides] which results in increased expression of ZNF844 mRNA (PMID 35811015)
- [S-(1,2-dichlorovinyl)cysteine co-treated with Lipopolysaccharides] results in increased expression of ZNF844 mRNA (PMID 35811015)
- [S-(1,2-dichlorovinyl)cysteine affects the susceptibility to Lipopolysaccharides] which results in increased expression of ZNF890P mRNA (PMID 35811015)
- [S-(1,2-dichlorovinyl)cysteine affects the susceptibility to Lipopolysaccharides] which results in increased expression of ZNF93 mRNA (PMID 35811015)
- [S-(1,2-dichlorovinyl)cysteine affects the susceptibility to Lipopolysaccharides] which results in increased expression of ZNFX1 mRNA (PMID 35811015)
- [S-(1,2-dichlorovinyl)cysteine co-treated with Lipopolysaccharides] results in increased expression of ZP2 mRNA (PMID 35811015)
- [S-(1,2-dichlorovinyl)cysteine co-treated with Lipopolysaccharides] results in increased expression of ZP3 mRNA (PMID 35811015)
- [S-(1,2-dichlorovinyl)cysteine affects the susceptibility to Lipopolysaccharides] which results in increased expression of ZSCAN31 mRNA (PMID 35811015)

Effects on cell and tissue processes:
- S-(1,2-dichlorovinyl)cysteine results in increased aerobic respiration, in Trophoblasts, Cell Line, Transformed (PMID 31476333)
- [[Colforsin results in increased syncytium formation] which results in increased susceptibility to S-(1,2-dichlorovinyl)cysteine] which results in increased cell death, in Trophoblasts, Cell Line, Tumor (PMID 36336211)
- S-(1,2-dichlorovinyl)cysteine results in increased cell death, in Trophoblasts, Cell Line, Tumor (PMID 36336211)
- [[Colforsin results in increased syncytium formation] which results in increased susceptibility to S-(1,2-dichlorovinyl)cysteine] which results in decreased cellular metabolic process, in Trophoblasts, Cell Line, Tumor (PMID 36336211)
- S-(1,2-dichlorovinyl)cysteine results in decreased cellular metabolic process, in Trophoblasts, Cell Line, Tumor (PMID 36336211)
- S-(1,2-dichlorovinyl)cysteine results in decreased cellular metabolic process, in Kidney Tubules, Proximal, Epithelial Cells, Cell Line, Transformed (PMID 36576512)
- S-(1,2-dichlorovinyl)cysteine results in decreased cellular metabolic process, in Hepatocytes, Cell Line (PMID 36576512)
- S-(1,2-dichlorovinyl)cysteine results in decreased cellular metabolic process, in Neurons, Cell Line (PMID 36576512)
- [[Colforsin results in increased syncytium formation] which results in increased susceptibility to S-(1,2-dichlorovinyl)cysteine] which results in increased cysteine-type endopeptidase activity involved in apoptotic process, in Trophoblasts, Cell Line, Tumor (PMID 36336211)
- S-(1,2-dichlorovinyl)cysteine results in increased cysteine-type endopeptidase activity involved in apoptotic process, in Trophoblasts, Cell Line, Tumor (PMID 36336211)
- S-(1,2-dichlorovinyl)cysteine affects hydrogen peroxide metabolic process, in Trophoblasts, Cell Line, Tumor (PMID 36336211)
- [S-(1,2-dichlorovinyl)cysteine affects hydrogen peroxide metabolic process] which results in increased abundance of Hydrogen Peroxide, in Trophoblasts, Cell Line, Tumor (PMID 36336211)
- S-(1,2-dichlorovinyl)cysteine results in increased lipid oxidation, in Trophoblasts, Cell Line, Transformed (PMID 29129777)
- [S-(1,2-dichlorovinyl)cysteine results in increased lipid oxidation] which results in increased abundance of Malondialdehyde, in Trophoblasts, Cell Line, Transformed (PMID 29129777)
- S-(1,2-dichlorovinyl)cysteine results in increased negative regulation of mitochondrial ATP synthesis coupled proton transport, in Trophoblasts, Cell Line, Transformed (PMID 31476333)
- alpha-Tocopherol inhibits the reaction [S-(1,2-dichlorovinyl)cysteine results in increased negative regulation of mitochondrial membrane potential], in Trophoblasts, Cell Line, Transformed (PMID 31476333)
- S-(1,2-dichlorovinyl)cysteine results in increased negative regulation of mitochondrial membrane potential, in Trophoblasts, Cell Line, Transformed (PMID 31476333)
- [[Colforsin results in increased syncytium formation] which results in increased susceptibility to S-(1,2-dichlorovinyl)cysteine] which results in increased nuclear fragmentation involved in apoptotic nuclear change, in Trophoblasts, Cell Line, Tumor (PMID 36336211)
- S-(1,2-dichlorovinyl)cysteine results in increased nuclear fragmentation involved in apoptotic nuclear change, in Trophoblasts, Cell Line, Tumor (PMID 36336211)
- S-(1,2-dichlorovinyl)cysteine results in increased positive regulation of apoptotic process, in Trophoblasts, Cell Line, Transformed (PMID 29129777, 31476333)
- Acetylcysteine promotes the reaction [[S-(1,2-dichlorovinyl)cysteine co-treated with Colforsin] results in increased positive regulation of chromosome condensation], in Trophoblasts, Cell Line (PMID 37544576)
- [S-(1,2-dichlorovinyl)cysteine co-treated with Colforsin] results in increased positive regulation of chromosome condensation, in Trophoblasts, Cell Line (PMID 37544576)
- S-(1,2-dichlorovinyl)cysteine results in increased positive regulation of chromosome condensation, in Trophoblasts, Cell Line (PMID 37544576)
- S-(1,2-dichlorovinyl)cysteine affects the reaction [Lipopolysaccharides results in increased positive regulation of inflammatory response], in THP-1 Cells, Macrophages (PMID 35811015)
- Acetylcysteine promotes the reaction [[S-(1,2-dichlorovinyl)cysteine co-treated with Colforsin] results in increased positive regulation of reactive oxygen species biosynthetic process], in Trophoblasts, Cell Line (PMID 37544576)
- Acetylcysteine promotes the reaction [S-(1,2-dichlorovinyl)cysteine results in increased positive regulation of reactive oxygen species biosynthetic process], in Trophoblasts, Cell Line (PMID 37544576)
- [S-(1,2-dichlorovinyl)cysteine co-treated with Colforsin] results in increased positive regulation of reactive oxygen species biosynthetic process, in Trophoblasts, Cell Line (PMID 37544576)
- S-(1,2-dichlorovinyl)cysteine results in increased positive regulation of reactive oxygen species biosynthetic process, in Trophoblasts, Cell Line (PMID 37544576)
- S-(1,2-dichlorovinyl)cysteine affects regulation of glucose metabolic process, in Trophoblasts, Cell Line (PMID 31951115)
- S-(1,2-dichlorovinyl)cysteine affects regulation of glycolytic process, in Trophoblasts, Cell Line (PMID 31951115)
- [Colforsin results in increased syncytium formation] which results in increased susceptibility to S-(1,2-dichlorovinyl)cysteine, in Trophoblasts, Cell Line, Tumor (PMID 36336211)
- [[Colforsin results in increased syncytium formation] which results in increased susceptibility to S-(1,2-dichlorovinyl)cysteine] which results in decreased expression of NFKB1 mRNA, in Trophoblasts, Cell Line, Tumor (PMID 36336211)
- [[Colforsin results in increased syncytium formation] which results in increased susceptibility to S-(1,2-dichlorovinyl)cysteine] which results in decreased expression of PRDX1 mRNA, in Trophoblasts, Cell Line, Tumor (PMID 36336211)
- [[Colforsin results in increased syncytium formation] which results in increased susceptibility to S-(1,2-dichlorovinyl)cysteine] which results in decreased expression of PRDX2 mRNA, in Trophoblasts, Cell Line, Tumor (PMID 36336211)
- [[Colforsin results in increased syncytium formation] which results in increased susceptibility to S-(1,2-dichlorovinyl)cysteine] which results in decreased secretion of TNFRSF1A protein, in Trophoblasts, Cell Line, Tumor (PMID 36336211)
- [[Colforsin results in increased syncytium formation] which results in increased susceptibility to S-(1,2-dichlorovinyl)cysteine] which results in increased abundance of Hydrogen Peroxide, in Trophoblasts, Cell Line, Tumor (PMID 36336211)
- [[Colforsin results in increased syncytium formation] which results in increased susceptibility to S-(1,2-dichlorovinyl)cysteine] which results in increased secretion of IL6 protein, in Trophoblasts, Cell Line, Tumor (PMID 36336211)
- S-(1,2-dichlorovinyl)cysteine inhibits the reaction [[Colforsin results in increased syncytium formation] which results in increased expression of BCL2 mRNA], in Trophoblasts, Cell Line, Tumor (PMID 36336211)
- S-(1,2-dichlorovinyl)cysteine inhibits the reaction [[Colforsin results in increased syncytium formation] which results in increased expression of PRDX2 mRNA], in Trophoblasts, Cell Line, Tumor (PMID 36336211)
- S-(1,2-dichlorovinyl)cysteine affects tricarboxylic acid cycle, in Trophoblasts, Cell Line (PMID 31951115)
